(R)-3-Hydroxybutanoate (cpd00797) in ModelSEED biochemistry

formula C4H7O3, charge -1, mass 103.0; SMILES C[C@@H](O)CC(=O)[O-]; InChIKey WHBMMWSBFZVSSR-GSVOUGTGSA-M

Synonyms: (3R)-3-hydroxybutanoate; (R)-3-hydroxybutyrate; (R)-(-)-beta-hydroxybutyrate; (R)-3-Hydroxybutanoic acid; (R)-3-Hydroxybutyric acid; (R)-3-hydroxybutanoic acid; (R)-3-hydroxybutyric acid; 3-D-hydroxybutyrate

KEGG C01089; MetaCyc CPD-335; ChEBI 10983; BiGG bhb

Formed in:
- H2O + (R)-3-((R)-3-Hydroxybutanoyloxy)butanoate => H+ + 2 (R)-3-Hydroxybutanoate (rxn00038, EC 3.1.1.22)
- (R)-3-Hydroxybutanoate [outside] <=> (R)-3-Hydroxybutanoate [inside] (rxn12405)
- H2O => (R)-3-Hydroxybutanoate (rxn17781, EC 3.1.1.75)
- H2O + AI-1 (Vibrio harveyi) <=> (R)-3-Hydroxybutanoate + 2-Aminobutan-4-olide (rxn18176, EC 3.5.1.97)
- H2O + AI-1 (Vibrio harveyi) <=> (R)-3-Hydroxybutanoate + L-Homoserine lactone (rxn47344)
- H2O + 3-Hydroxybutanoyl-CoA => CoA + H+ + (R)-3-Hydroxybutanoate (rxn47998)
- H2O + [(3R)-hydroxybutanoate](n) <=> H+ + (R)-3-Hydroxybutanoate + [(3R)-hydroxybutanoate](n-1) (rxn48673)
- H2O + (R)-3-Hydroxybutanoyl-CoA => CoA + H+ + (R)-3-Hydroxybutanoate (rxn55813)
- H2O + NAD + (R)-3-hydroxybutanal => NADH + 2 H+ + (R)-3-Hydroxybutanoate (rxn60421)
Consumed in:
- NAD + (R)-3-Hydroxybutanoate <=> NADH + H+ + Acetoacetate (rxn00992, EC 1.1.1.30)
- ATP + 2 O2 + 2 L-Lysine + L-Threonine + SALC + (R)-3-Hydroxybutanoate + Octadecenoyl-CoA <=> 5 H2O + ADP + Phosphate + CoA + CO2 + 4 H+ + Mycobactin S (rxn10698)
- ATP + 2 NADP + 3.5 O2 + 2 L-Lysine + L-Serine + SALC + (R)-3-Hydroxybutanoate + Octanoyl-CoA <=> 5 H2O + 2 NADPH + ADP + Phosphate + CoA + CO2 + 2 H+ + carboxymycobactin T (R=8 carbon, final carbon is carboxyl group) (rxn10710)
- ATP + 2 O2 + 2 L-Lysine + L-Serine + SALC + (R)-3-Hydroxybutanoate + Octadecenoyl-CoA <=> 5 H2O + ADP + Phosphate + CoA + CO2 + 2 H+ + mycobactin T (rxn10730)
- ATP + 2 NADP + 3 O2 + 2 L-Lysine + L-Serine + SALC + (R)-3-Hydroxybutanoate + Octanoyl-CoA <=> 5 H2O + 2 NADPH + ADP + Phosphate + CoA + CO2 + 4 H+ + carboxymycobactin-T--R8-carbon--final-carbon-is-carboxyl-group (rxn13487)